A KEGG ortholog group

## Reactions catalysed
- Methane + Oxygen + NADH + H+ <=> Methanol + NAD+ + H2O (R01142)

## Pathways
- Methane metabolism (map00680)
- Metabolic pathways (map01100)
- Microbial metabolism in diverse environments (map01120)
- Carbon metabolism (map01200)
- Degradation of aromatic compounds (map01220)

## Modules
- Methane oxidation, methanotroph, methane => formaldehyde (M00174)

This ortholog is methane monooxygenase component D.
KEGG ortholog K16162
Symbol: mmoD

## Cross-references
- RN: R01142

## References
- Stainthorpe AC et al. The methane monooxygenase gene cluster of Methylococcus capsulatus (Bath). Gene 91:27-34 (1990) PMID:2205538
- Murrell JC et al. Molecular biology and regulation of methane monooxygenase. Arch Microbiol 173:325-32 (2000) doi:10.1007/s002030000158
